Automatic matches of the figure's words to Homo sapiens gene names (unchecked): NOTCH1, ADAM10, HEY, CCND1, NANOG, SOX9
Automatic matches of the figure's words to Mus musculus gene names (unchecked): Notch1, Adam10, Ccnd1, Nanog, Sox9

Caption: Effect of dietary agents on Notch signaling pathway in cancer cells. Notch ligands, including Jagged-1, bind to, and permit cleavage of, the Notch receptor. The Notch extracellular domain is first cleaved by ADAM-10; Notch intracellular domain (NICD) is then cleaved by the gamma secretase complex. NICD translocates and activates transcription in the nucleus. Dietary agents that modulate Notch in cancer cells in vitro are listed. EGCG, epigallocatechin-3-gallate; DATS, diallyl trisulfide; RBP-Jκ, recombinant signal binding protein for immunoglobulin kappa J region; MAML, mastermind-like protein.
Paper: Modulation of Notch Signaling Pathway by Bioactive Dietary Agents. Violet A. Kiesel, et al. Int J Mol Sci. 2022 Apr;23(7):3532. PMC8998406, F1
Pathway figure: Notch Signaling Pathway by Bioactive Dietary Agents
